T-box(Thr) regulon
Clostridium sp. L2-50, RegPrecise 3

Biological process: Amino acid metabolism
Effector: Thr-tRNA
Regulator family: RF00230
Regulog: T-box(Thr) - Clostridiaceae
Regulator type: RNA regulatory element
Size: 1 genes in 1 operons
Method: comparative genomics reconstruction; positions are relative to the first gene's start codon

Regulated operons:
Operon thrS
  Element: GAATAACGTGTTGAT... at -345 (score 87.2)
  thrS (CLOL250_02259): Threonyl-tRNA synthetase (EC 6.1.1.3)
